3,4-dihydroxy-5-all-trans-heptaprenylbenzoate (cpd25899) in ModelSEED biochemistry

formula C42H61O4, charge -1, mass 630.0; SMILES CC(C)=CCC/C(C)=C/CC/C(C)=C/CC/C(C)=C/CC/C(C)=C/CC/C(C)=C/CC/C(C)=C/Cc1cc(C(=O)[O-])cc(O)c1O; InChIKey LIEYLSGXGOXYTD-CTBYCIIYSA-M

Synonyms: 3-(3,7,11,15,19,23-heptamethyltetracosa-2,6,10,14,18,22-hexaenyl) -4,5-dihydroxy-benzoic acid; 3-[(2E,6E,10E,14E,18E,22E)-3,7,11,15,19,23,27-heptamethyloctacosa-2,6,10,14,18,22,26-heptaen-1-yl]-4,5-dihydroxybenzoate; 3-all-trans-hexaprenyl-4,5-dihydroxybenzoate; 3-heptaprenyl-4,5-dihydroxybenzoate

MetaCyc CPD-9903; ChEBI 84450

Formed in:
- NADPH + O2 + H+ + 3-heptaprenyl-4-hydroxybenzoate => H2O + NADP + 3,4-dihydroxy-5-all-trans-heptaprenylbenzoate (rxn25482, EC 1.14.13.-)
Consumed in:
- S-Adenosyl-L-methionine + 3,4-dihydroxy-5-all-trans-heptaprenylbenzoate <=> S-Adenosyl-homocysteine + H+ + 3-(3,7,11,15,19,23-heptamethyltetracosa-2,6,10,14,18,22-hexaenyl) -4-hydroxy-5-methoxy-benzoic acid (rxn22117, EC 2.1.1.114)